STON2 (stonin 2)
Signalling relations curated in SPIKE. Organism: Homo sapiens.

- Interacts with: EPS15 [PMID 18200045]; REPS1 [PMID 18200045]; EHD1 [PMID 18200045]; EPS15L1 [PMID 18200045]; SYT1 (Y2H) [PMID 17145710]; RELA [PMID 11454741]